Reaction: H2O + Trioleoylglycerol <-> Oleate + sn-1,2-Dioleoylglycerol (SABIO-RK)

Homo sapiens: carboxylesterase (EC 3.1.1.1). Source: Kinetic properties of human pancreatic carboxylesterase (PMID 6689130).
  Trioleoylglycerol + H2O => Oleate + sn-1,2-Dioleoylglycerol; tissue pancreatic juice; activated by Taurocholate; pH 7.5, 25 °C; concentration(Taurocholate) 0.02 M, Km(Trioleoylglycerol) 0.0039 M
Homo sapiens: triacylglycerol lipase (EC 3.1.1.3), CEL (P19835). Source: Kinetic properties of human pancreatic carboxylesterase (PMID 6689130).
  H2O + Trioleoylglycerol => sn-1,2-Dioleoylglycerol + Oleate; tissue milk; activated by Taurocholate; pH 8.5, 37 °C; concentration(Taurocholate) 0.02 M, Km(Trioleoylglycerol) 0.0083 M
Rhizopus oryzae: triacylglycerol lipase (EC 3.1.1.3), P61872. Source: Analysis of the catalytic mechanism of a fungal lipase using computer-aided design and structural mutants (PMID 8862551).
  H2O + Trioleoylglycerol => sn-1,2-Dioleoylglycerol + Oleate; rate law Michaelis-Menten; recombinant; pH 8.3, 30 °C; kcat/Km(Trioleoylglycerol) 1.173e+06 ± 2.65e+05 M^-1 s^-1, kcat 5162 ± 227 s^-1, Km(Trioleoylglycerol) 0.0044 ± 0.0008 M
  H2O + Trioleoylglycerol => Oleate + sn-1,2-Dioleoylglycerol; rate law Michaelis-Menten; recombinant; pH 8.3, 30 °C; kcat 5000 s^-1, concentration(Trioleoylglycerol) 0.075 M, Km(Trioleoylglycerol) 0.0044 ± 0.0008 M
  H2O + Trioleoylglycerol => sn-1,2-Dioleoylglycerol + Oleate
  Trioleoylglycerol + H2O => Oleate + sn-1,2-Dioleoylglycerol
  H2O + Trioleoylglycerol => Oleate + sn-1,2-Dioleoylglycerol
  Trioleoylglycerol + H2O => sn-1,2-Dioleoylglycerol + Oleate